Organism: Homo sapiens

Steps (the source gives no order; links and order are inferred where one step's product is used by another):

Step 1: Complex assembly
Equation: uPA/uPAR {active, form 2} [plasma membrane] + alpha5/beta1 Integrin [integral to membrane] => uPA/uPAR/alpha5/beta1 Integrin [integral to membrane]
Where:
  uPA/uPAR {active, form 2} = complex of uPA chain B (PLAU), uPA long chain A (PLAU), uPAR (PLAUR)
  alpha5/beta1 Integrin = complex of beta1 integrin (ITGB1), alpha5 Integrin (ITGA5)
  uPA/uPAR/alpha5/beta1 Integrin = complex of beta1 integrin (ITGB1), alpha5 Integrin (ITGA5), uPA chain B (PLAU), uPA long chain A (PLAU), uPAR (PLAUR)
References, PMID: 14602715, 17145753, 15684035, 8703217, 16547007
Next: step 2

Step 2: Complex assembly
Equation: uPA/uPAR/alpha5/beta1 Integrin [integral to membrane] + Fibronectin [extracellular matrix] => uPA/uPAR/alpha5/beta1 Integrin/Fibronectin [integral to membrane]
Where:
  Fibronectin = complex of 2 Fibronectin (FN1)
  uPA/uPAR/alpha5/beta1 Integrin/Fibronectin = complex of beta1 integrin (ITGB1), alpha5 Integrin (ITGA5), uPA chain B (PLAU), uPA long chain A (PLAU), 2 Fibronectin (FN1), uPAR (PLAUR)
References, PMID: 10744708, 17145753, 15684035, 16547007

Step 3: Complex assembly
Equation: uPA/uPAR {active, form 2} [plasma membrane] + alpha3/beta1 Integrin [integral to membrane] => uPA/uPAR/alpha3/beta1 Integrin [integral to membrane]
Where:
  alpha3/beta1 Integrin = complex of beta1 integrin (ITGB1), alpha3 Integrin (ITGA3)
  uPA/uPAR/alpha3/beta1 Integrin = complex of beta1 integrin (ITGB1), uPA chain B (PLAU), uPA long chain A (PLAU), uPAR (PLAUR), alpha3 Integrin (ITGA3)
References, PMID: 11598185, 16267271, 8703217
Next: step 4

Step 4: Complex assembly
Equation: Vitronectin (VTN) [extracellular region] + uPA/uPAR/alpha3/beta1 Integrin [integral to membrane] => uPA/uPAR/alpha3/beta1 Integrin/Vitronectin [integral to membrane]
Where:
  uPA/uPAR/alpha3/beta1 Integrin/Vitronectin = complex of beta1 integrin (ITGB1), uPA chain B (PLAU), Vitronectin (VTN), uPA long chain A (PLAU), uPAR (PLAUR), alpha3 Integrin (ITGA3)
References, PMID: 9135008, 11598185, 16267271, 8703217

Step 5: Complex assembly
Equation: Laminin 6 [basement membrane] + alpha6/beta1 Integrin [integral to membrane] => alpha6/beta1 Integrin/Laminin 6 [integral to membrane]
Where:
  Laminin 6 = complex of Laminin alpha3 (LAMA3), Laminin gamma1 (LAMC1), Laminin beta1 (LAMB1)
  alpha6/beta1 Integrin = complex of beta1 integrin (ITGB1), alpha6 Integrin (ITGA6)
  alpha6/beta1 Integrin/Laminin 6 = complex of beta1 integrin (ITGB1), alpha6 Integrin (ITGA6), Laminin alpha3 (LAMA3), Laminin gamma1 (LAMC1), Laminin beta1 (LAMB1)
References, PMID: 12379663, 8019006, 7559532

Step 6: Complex assembly
Equation: Laminin 11 [basement membrane] + alpha7X1/beta1 Integrin => alpha7X1/beta1 Integrin/Laminin 11
Where:
  Laminin 11 = complex of Laminin alpha5 (LAMA5), Laminin beta2 (LAMB2), Laminin gamma1 (LAMC1)
  alpha7X1/beta1 Integrin = complex of beta1 integrin (ITGB1), alpha7X1 Integrin (ITGA7)
  alpha7X1/beta1 Integrin/Laminin 11 = complex of beta1 integrin (ITGB1), Laminin alpha5 (LAMA5), alpha7X1 Integrin (ITGA7), Laminin beta2 (LAMB2), Laminin gamma1 (LAMC1)
References, PMID: 11744715, 12972542

Step 7: Complex assembly
Equation: alpha8/beta1 Integrin [integral to membrane] + Osteopontin (SPP1) => alpha8/beta1 Integrin/Osteopontin [integral to membrane]
Where:
  alpha8/beta1 Integrin = complex of beta1 integrin (ITGB1), alpha8 Integrin (ITGA8)
  alpha8/beta1 Integrin/Osteopontin = complex of alpha8 Integrin (ITGA8), beta1 integrin (ITGB1), Osteopontin (SPP1)
References, PMID: 9614184

Step 8: Complex assembly
Equation: VEGF189 (VEGFA) + alpha3/beta1 Integrin [integral to membrane] => alpha3/beta1 Integrin/VEGF189 [integral to membrane]
Where:
  alpha3/beta1 Integrin/VEGF189 = complex of beta1 integrin (ITGB1), VEGF189 (VEGFA), alpha3 Integrin (ITGA3)
References, PMID: 12709411

Step 9: Complex assembly
Equation: Laminin 8 [basement membrane] + alpha7X1/beta1 Integrin => alpha7X1/beta1 Integrin/Laminin 8
Where:
  Laminin 8 = complex of Laminin alpha4 (LAMA4), Laminin gamma1 (LAMC1), Laminin beta1 (LAMB1)
  alpha7X1/beta1 Integrin/Laminin 8 = complex of beta1 integrin (ITGB1), Laminin alpha4 (LAMA4), alpha7X1 Integrin (ITGA7), Laminin gamma1 (LAMC1), Laminin beta1 (LAMB1)
References, PMID: 11744715

Step 10: Complex assembly
Equation: Type VI Collagen [extracellular region] + alpha1/beta1 Integrin [integral to membrane] => alpha1/beta1 Integrin/Type VI Collagen [integral to membrane]
Where:
  Type VI Collagen = complex of COL6A2, COL6A1, COL6A3-5-6
  COL6A3-5-6 = any of COL6A5, COL6A6, COL6A3
  alpha1/beta1 Integrin = complex of beta1 integrin (ITGB1), alpha1 Integrin (ITGA1)
  alpha1/beta1 Integrin/Type VI Collagen = complex of beta1 integrin (ITGB1), COL6A2, COL6A1, alpha1 Integrin (ITGA1), COL6A3-5-6
References, PMID: 10772239, 8387021

Step 11: Complex assembly
Equation: Laminin 1 [basement membrane] + alpha3/beta1 Integrin [integral to membrane] => alpha3/beta1 Integrin/Laminin 1 [integral to membrane]
Where:
  Laminin 1 = complex of Laminin alpha1 (LAMA1), Laminin gamma1 (LAMC1), Laminin beta1 (LAMB1)
  alpha3/beta1 Integrin/Laminin 1 = complex of beta1 integrin (ITGB1), Laminin alpha1 (LAMA1), Laminin gamma1 (LAMC1), Laminin beta1 (LAMB1), alpha3 Integrin (ITGA3)
References, PMID: 2223092, 3546305, 7673352

Step 12: Complex assembly
Equation: CD81 + alpha4/beta1 Integrin [integral to membrane] => alpha4/beta1 Integrin/CD81 [integral to membrane]
Where:
  alpha4/beta1 Integrin = complex of beta1 integrin (ITGB1), alpha4 Integrin (ITGA4)
  alpha4/beta1 Integrin/CD81 = complex of beta1 integrin (ITGB1), CD81, alpha4 Integrin (ITGA4)
References, PMID: 8757325

Step 13: Complex assembly
Equation: Type IV Collagen [extracellular region] + alpha1/beta1 Integrin [integral to membrane] => alpha1/beta1 Integrin/Type IV Collagen [integral to membrane]
Where:
  Type IV Collagen = complex of 3 Collagen IV Family
  Collagen IV Family = any of COL4A4, COL4A3, COL4A6, COL4A2, COL4A1, COL4A5
  alpha1/beta1 Integrin/Type IV Collagen = complex of beta1 integrin (ITGB1), 3 Collagen IV Family, alpha1 Integrin (ITGA1)
References, PMID: 1646206, 2223092, 9139675, 8387021, 7535784, 11693378, 2538453

Step 14: Complex assembly
Equation: CSPG4 + alpha4/beta1 Integrin => alpha4/beta1 Integrin/CSPG4
Takes place in: integral to membrane
Where:
  alpha4/beta1 Integrin/CSPG4 = complex of beta1 integrin (ITGB1), CSPG4, alpha4 Integrin (ITGA4)
References, PMID: 9488735

Step 15: Complex assembly
Equation: Vitronectin (VTN) [extracellular matrix] + alpha8/beta1 Integrin [integral to membrane] => alpha8/beta1 Integrin/Vitronectin [integral to membrane]
Where:
  alpha8/beta1 Integrin/Vitronectin = complex of alpha8 Integrin (ITGA8), beta1 integrin (ITGB1), Vitronectin (VTN)
References, PMID: 7559467

Step 16: Complex assembly
Equation: alpha7X1/beta1 Integrin + Laminin 10 [basement membrane] => alpha7X1/beta1 Integrin/Laminin 10
Where:
  Laminin 10 = complex of Laminin alpha5 (LAMA5), Laminin gamma1 (LAMC1), Laminin beta1 (LAMB1)
  alpha7X1/beta1 Integrin/Laminin 10 = complex of beta1 integrin (ITGB1), Laminin alpha5 (LAMA5), alpha7X1 Integrin (ITGA7), Laminin gamma1 (LAMC1), Laminin beta1 (LAMB1)
References, PMID: 11744715, 12972542

Step 17: Complex assembly
Equation: Tenascin C [extracellular matrix] + alpha2/beta1 Integrin [integral to membrane] => alpha2/beta1 Integrin/Tenascin C [integral to membrane]
Where:
  Tenascin C = complex of 6 Tenascin C (TNC)
  alpha2/beta1 Integrin = complex of beta1 integrin (ITGB1), alpha2 Integrin (ITGA2)
  alpha2/beta1 Integrin/Tenascin C = complex of beta1 integrin (ITGB1), alpha2 Integrin (ITGA2), 6 Tenascin C (TNC)
References, PMID: 7693733

Step 18: Complex assembly
Equation: Tenascin C [extracellular matrix] + alpha8/beta1 Integrin [integral to membrane] => alpha8/beta1 Integrin/Tenascin C [integral to membrane]
Where:
  alpha8/beta1 Integrin/Tenascin C = complex of beta1 integrin (ITGB1), alpha8 Integrin (ITGA8), 6 Tenascin C (TNC)
References, PMID: 7559467, 9548928

Step 19: Complex assembly
Equation: alpha4/beta1 Integrin [integral to membrane] + Osteopontin (SPP1) => alpha4/beta1 Integrin/Osteopontin [integral to membrane]
Where:
  alpha4/beta1 Integrin/Osteopontin = complex of beta1 integrin (ITGB1), Osteopontin (SPP1), alpha4 Integrin (ITGA4)
References, PMID: 9547293

Step 20: Complex assembly
Equation: alpha6/beta1 Integrin [integral to membrane] + Thrombospondin [extracellular region] => alpha6/beta1 Integrin/Thrombospondin [integral to membrane]
Where:
  Thrombospondin = complex of 3 TSP1 (THBS1)
  alpha6/beta1 Integrin/Thrombospondin = complex of beta1 integrin (ITGB1), 3 TSP1 (THBS1), alpha6 Integrin (ITGA6)
References, PMID: 12909644

Step 21: Complex assembly
Equation: Type IV Collagen [extracellular region] + alpha2/beta1 Integrin [integral to membrane] => alpha2/beta1 Integrin/Type IV Collagen [integral to membrane]
Where:
  alpha2/beta1 Integrin/Type IV Collagen = complex of beta1 integrin (ITGB1), 3 Collagen IV Family, alpha2 Integrin (ITGA2)
References, PMID: 1646206, 9139675, 8387021, 2538453, 2715183

Step 22: Complex assembly
Equation: Laminin 5 [basement membrane] + alpha2/beta1 Integrin [integral to membrane] => alpha2/beta1 Integrin/Laminin 5 [integral to membrane]
Where:
  Laminin 5 = complex of Laminin beta3 (LAMB3), Laminin alpha3 (LAMA3), Laminin gamma2 (LAMC2)
  alpha2/beta1 Integrin/Laminin 5 = complex of beta1 integrin (ITGB1), Laminin beta3 (LAMB3), alpha2 Integrin (ITGA2), Laminin alpha3 (LAMA3), Laminin gamma2 (LAMC2)
References, PMID: 9645947

Step 23: Complex assembly
Equation: alpha2/beta1 Integrin [integral to membrane] + Type II Collagen [extracellular region] => alpha2/beta1 Integrin/Type II Collagen [integral to membrane]
Where:
  Type II Collagen = complex of 3 COL2A1
  alpha2/beta1 Integrin/Type II Collagen = complex of beta1 integrin (ITGB1), alpha2 Integrin (ITGA2), 3 COL2A1
References, PMID: 10772239, 9281592, 20806289, 7551560, 7615681, 2715183

Step 24: Complex assembly
Equation: vWF + alpha4/beta1 Integrin [integral to membrane] => alpha4/beta1 Integrin/vWF [integral to membrane]
Where:
  alpha4/beta1 Integrin/vWF = complex of beta1 integrin (ITGB1), alpha4 Integrin (ITGA4), vWF
References, PMID: 10816592

Step 25: Complex assembly
Equation: alpha8/beta1 Integrin [integral to membrane] + Fibronectin [extracellular matrix] => alpha8/beta1 Integrin/Fibronectin [integral to membrane]
Where:
  alpha8/beta1 Integrin/Fibronectin = complex of alpha8 Integrin (ITGA8), beta1 integrin (ITGB1), 2 Fibronectin (FN1)
References, PMID: 7559467

Step 26: Complex assembly
Equation: alpha2/beta1 Integrin [integral to membrane] + Laminin 2 [basement membrane] => alpha2/beta1 Integrin/Laminin 2 [integral to membrane]
Where:
  Laminin 2 = complex of Laminin alpha2 (LAMA2), Laminin gamma1 (LAMC1), Laminin beta1 (LAMB1)
  alpha2/beta1 Integrin/Laminin 2 = complex of beta1 integrin (ITGB1), alpha2 Integrin (ITGA2), Laminin alpha2 (LAMA2), Laminin gamma1 (LAMC1), Laminin beta1 (LAMB1)
References, PMID: 9361014

Step 27: Complex assembly
Inputs: alpha4/beta1 Integrin
Takes place in: integral to membrane

Step 28: Complex assembly
Equation: Type I Collagen [extracellular region] + alpha11/beta1 Integrin [integral to membrane] => alpha11/beta1 Integrin/Type I Collagen [integral to membrane]
Where:
  Type I Collagen = complex of 2 COL1A1, COL1A2
  alpha11/beta1 Integrin = complex of beta1 integrin (ITGB1), alpha11 Integrin (ITGA11)
  alpha11/beta1 Integrin/Type I Collagen = complex of beta1 integrin (ITGB1), 2 COL1A1, alpha11 Integrin (ITGA11), COL1A2
References, PMID: 12496264, 10464311, 12145303

Step 29: Complex assembly
Equation: Laminin 5 [basement membrane] + alpha3/beta1 Integrin [integral to membrane] => alpha3/beta1 Integrin/Laminin 5 [integral to membrane]
Where:
  alpha3/beta1 Integrin/Laminin 5 = complex of beta1 integrin (ITGB1), Laminin beta3 (LAMB3), Laminin alpha3 (LAMA3), Laminin gamma2 (LAMC2), alpha3 Integrin (ITGA3)
References, PMID: 9151677, 9111516, 10934043, 9472007, 11784011, 16413178, 8019006

Step 30: Complex assembly
Equation: Type I Collagen [extracellular region] + alpha2/beta1 Integrin [integral to membrane] => alpha2/beta1 Integrin/Type I Collagen [integral to membrane]
Where:
  alpha2/beta1 Integrin/Type I Collagen = complex of beta1 integrin (ITGB1), alpha2 Integrin (ITGA2), 2 COL1A1, COL1A2
References, PMID: 7537775, 18657535, 9139675, 8387021, 2538453, 2156854, 7615681, 2715183, 1374416, 20806289, 15699160

Step 31: Complex assembly
Equation: Vitronectin (VTN) [extracellular matrix] + alphav/beta1 Integrin [integral to membrane] => alphav/beta1 Integrin/Vitronectin [integral to membrane]
Where:
  alphav/beta1 Integrin = complex of beta1 integrin (ITGB1), alphaV Integrin (ITGAV)
  alphav/beta1 Integrin/Vitronectin = complex of beta1 integrin (ITGB1), Vitronectin (VTN), alphaV Integrin (ITGAV)
References, PMID: 7542669, 1690718, 2138612, 1705553

Step 32: Complex assembly
Equation: Type VII Collagen [extracellular region] + alpha2/beta1 Integrin [integral to membrane] => alpha2/beta1 Integrin/Type VII Collagen [integral to membrane]
Where:
  Type VII Collagen = complex of 3 COL7A1
  alpha2/beta1 Integrin/Type VII Collagen = complex of beta1 integrin (ITGB1), 3 COL7A1, alpha2 Integrin (ITGA2)
References, PMID: 10366422

Step 33: Complex assembly
Equation: Laminin 2 [basement membrane] + alpha3/beta1 Integrin [integral to membrane] => alpha3/beta1 Integrin/Laminin 2 [integral to membrane]
Where:
  alpha3/beta1 Integrin/Laminin 2 = complex of beta1 integrin (ITGB1), Laminin alpha2 (LAMA2), Laminin gamma1 (LAMC1), Laminin beta1 (LAMB1), alpha3 Integrin (ITGA3)
References, PMID: 9111516, 7814863

Step 34: Complex assembly
Equation: Laminin 5 [basement membrane] + alpha6/beta1 Integrin [integral to membrane] => alpha6/beta1 Integrin/Laminin 5 [integral to membrane]
Where:
  alpha6/beta1 Integrin/Laminin 5 = complex of beta1 integrin (ITGB1), Laminin beta3 (LAMB3), alpha6 Integrin (ITGA6), Laminin alpha3 (LAMA3), Laminin gamma2 (LAMC2)
References, PMID: 10934043, 16413178, 8019006

Step 35: Complex assembly
Equation: Fibrillin-1 (FBN1) [extracellular matrix] + alpha5/beta1 Integrin [integral to membrane] => alpha5/beta1 Integrin/Fibrillin-1 [integral to membrane]
Where:
  alpha5/beta1 Integrin/Fibrillin-1 = complex of beta1 integrin (ITGB1), alpha5 Integrin (ITGA5), Fibrillin-1 (FBN1)
References, PMID: 17158881, 12807887

Step 36: Complex assembly
Equation: Laminin 1 [basement membrane] + alpha7X1/beta1D Integrin => alpha7X1/beta1D Integrin/Laminin 1
Where:
  alpha7X1/beta1D Integrin = complex of alpha7X1 Integrin (ITGA7), beta1D Integrin (ITGB1)
  alpha7X1/beta1D Integrin/Laminin 1 = complex of alpha7X1 Integrin (ITGA7), beta1D Integrin (ITGB1), Laminin alpha1 (LAMA1), Laminin gamma1 (LAMC1), Laminin beta1 (LAMB1)
References, PMID: 11744715, 12972542

Step 37: Complex assembly
Equation: alpha4/beta1 Integrin [integral to membrane] + Midkine (MDK) => alpha4/beta1 Integrin/Midkine [integral to membrane]
Where:
  alpha4/beta1 Integrin/Midkine = complex of beta1 integrin (ITGB1), Midkine (MDK), alpha4 Integrin (ITGA4)
References, PMID: 15466886

Step 38: Complex assembly
Equation: Laminin 8 [basement membrane] + alpha6/beta1 Integrin [integral to membrane] => alpha6/beta1 Integrin/Laminin 8 [integral to membrane]
Where:
  alpha6/beta1 Integrin/Laminin 8 = complex of beta1 integrin (ITGB1), Laminin alpha4 (LAMA4), alpha6 Integrin (ITGA6), Laminin gamma1 (LAMC1), Laminin beta1 (LAMB1)
References, PMID: 11278628, 10585296, 11148143

Step 39: Complex assembly
Equation: alpha7X1/beta1 Integrin + Laminin 2 [basement membrane] => alpha7X1/beta1 Integrin/Laminin 2
Where:
  alpha7X1/beta1 Integrin/Laminin 2 = complex of beta1 integrin (ITGB1), alpha7X1 Integrin (ITGA7), Laminin alpha2 (LAMA2), Laminin gamma1 (LAMC1), Laminin beta1 (LAMB1)
References, PMID: 11744715, 17598176

Step 40: Complex assembly
Equation: alpha8/beta1 Integrin [integral to membrane] + nephronectin (NPNT) => alpha8/beta1 Integrin/nephronectin [integral to membrane]
Where:
  alpha8/beta1 Integrin/nephronectin = complex of alpha8 Integrin (ITGA8), beta1 integrin (ITGB1), nephronectin (NPNT)
References, PMID: 11470831

Step 41: Complex assembly
Equation: alpha2/beta1 Integrin [integral to membrane] + Fibronectin [extracellular matrix] => alpha2/beta1 Integrin/Fibronectin [integral to membrane]
Where:
  alpha2/beta1 Integrin/Fibronectin = complex of beta1 integrin (ITGB1), alpha2 Integrin (ITGA2), 2 Fibronectin (FN1)
References, PMID: 15699160

Step 42: Complex assembly
Equation: Entactin (NID1) [extracellular matrix] + alpha3/beta1 Integrin [integral to membrane] => alpha3/beta1 Integrin/Entactin [integral to membrane]
Where:
  alpha3/beta1 Integrin/Entactin = complex of beta1 integrin (ITGB1), Entactin (NID1), alpha3 Integrin (ITGA3)
References, PMID: 7673365, 12243745

Step 43: Complex assembly
Equation: TGM2 + alpha9/beta1 Integrin [integral to membrane] => alpha9/beta1 Integrin/TGM2 [integral to membrane]
Where:
  alpha9/beta1 Integrin = complex of beta1 integrin (ITGB1), alpha9 Integrin (ITGA9)
  alpha9/beta1 Integrin/TGM2 = complex of beta1 integrin (ITGB1), TGM2, alpha9 Integrin (ITGA9)
References, PMID: 10816592, 8245132

Step 44: Complex assembly
Equation: Laminin 1 [basement membrane] + alpha6/beta1 Integrin [integral to membrane] => alpha6/beta1 Integrin/Laminin 1 [integral to membrane]
Where:
  alpha6/beta1 Integrin/Laminin 1 = complex of beta1 integrin (ITGB1), alpha6 Integrin (ITGA6), Laminin alpha1 (LAMA1), Laminin gamma1 (LAMC1), Laminin beta1 (LAMB1)
References, PMID: 7521847, 12802077, 8898914, 15345240, 8631745, 9488728, 8019006, 7814863, 7559532, 1693624, 9472007, 16413178, 15688013

Step 45: Complex assembly
Equation: alpha9/beta1 Integrin [integral to membrane] + Osteopontin (SPP1) => alpha9/beta1 Integrin/Osteopontin [integral to membrane]
Where:
  alpha9/beta1 Integrin/Osteopontin = complex of beta1 integrin (ITGB1), alpha9 Integrin (ITGA9), Osteopontin (SPP1)
References, PMID: 8910476, 8245132, 10593924

Step 46: Complex assembly
Equation: Laminin 11 [basement membrane] + alpha3/beta1 Integrin [integral to membrane] => alpha3/beta1 Integrin/Laminin 11 [integral to membrane]
Where:
  alpha3/beta1 Integrin/Laminin 11 = complex of beta1 integrin (ITGB1), Laminin alpha5 (LAMA5), Laminin beta2 (LAMB2), Laminin gamma1 (LAMC1), alpha3 Integrin (ITGA3)
References, PMID: 9624186, 14607975, 16413178

Step 47: Complex assembly
Equation: vWF + alpha9/beta1 Integrin [integral to membrane] => alpha9/beta1 Integrin/vWF [integral to membrane]
Where:
  alpha9/beta1 Integrin/vWF = complex of beta1 integrin (ITGB1), alpha9 Integrin (ITGA9), vWF
References, PMID: 10816592, 8245132

Step 48: Complex assembly
Equation: Laminin 4 [basement membrane] + alpha6/beta1 Integrin [integral to membrane] => alpha6/beta1 Integrin/Laminin 4 [integral to membrane]
Where:
  Laminin 4 = complex of Laminin beta2 (LAMB2), Laminin alpha2 (LAMA2), Laminin gamma1 (LAMC1)
  alpha6/beta1 Integrin/Laminin 4 = complex of beta1 integrin (ITGB1), alpha6 Integrin (ITGA6), Laminin beta2 (LAMB2), Laminin alpha2 (LAMA2), Laminin gamma1 (LAMC1)
References, PMID: 8019006

Step 49: Complex assembly
Equation: Type V Collagen [extracellular region] + alpha1/beta1 Integrin [integral to membrane] => alpha1/beta1 Integrin/Type V Collagen [integral to membrane]
Where:
  Type V Collagen = complex of 2 COL5A1, COL5A2
  alpha1/beta1 Integrin/Type V Collagen = complex of beta1 integrin (ITGB1), 2 COL5A1, alpha1 Integrin (ITGA1), COL5A2
References, PMID: 7726837

Step 50: Complex assembly
Equation: alpha6/beta1 Integrin [integral to membrane] + Laminin 2 [basement membrane] => alpha6/beta1 Integrin/Laminin 2 [integral to membrane]
Where:
  alpha6/beta1 Integrin/Laminin 2 = complex of beta1 integrin (ITGB1), alpha6 Integrin (ITGA6), Laminin alpha2 (LAMA2), Laminin gamma1 (LAMC1), Laminin beta1 (LAMB1)
References, PMID: 10792494, 7814863

Step 51: Complex assembly
Equation: alpha6/beta1 Integrin [integral to membrane] + Midkine (MDK) => alpha6/beta1 Integrin/Midkine [integral to membrane]
Where:
  alpha6/beta1 Integrin/Midkine = complex of beta1 integrin (ITGB1), alpha6 Integrin (ITGA6), Midkine (MDK)
References, PMID: 15466886

Step 52: Complex assembly
Equation: Type II Collagen [extracellular region] + alpha10/beta1 Integrin [integral to membrane] => alpha10/beta1 Integrin/Type II Collagen [integral to membrane]
Where:
  alpha10/beta1 Integrin = complex of beta1 integrin (ITGB1), alpha10 Integrin (ITGA10)
  alpha10/beta1 Integrin/Type II Collagen = complex of beta1 integrin (ITGB1), 3 COL2A1, alpha10 Integrin (ITGA10)
References, PMID: 15713743, 9685391, 11683172

Step 53: Complex assembly
Equation: alpha4/beta1 Integrin [integral to membrane] + Thrombospondin [extracellular region] => alpha4/beta1 Integrin/Thrombospondin [integral to membrane]
Where:
  alpha4/beta1 Integrin/Thrombospondin = complex of beta1 integrin (ITGB1), 3 TSP1 (THBS1), alpha4 Integrin (ITGA4)
References, PMID: 11980922

Step 54: Complex assembly
Equation: alpha4/beta1 Integrin [integral to membrane] + CD14 => alpha4/beta1 Integrin/CD14 [integral to membrane]
Where:
  alpha4/beta1 Integrin/CD14 = complex of beta1 integrin (ITGB1), CD14, alpha4 Integrin (ITGA4)
References, PMID: 17274987

Step 55: Complex assembly
Equation: alpha9/beta1 Integrin [integral to membrane] + Fibronectin [extracellular matrix] => alpha9/beta1 Integrin/Fibronectin [integral to membrane]
Where:
  alpha9/beta1 Integrin/Fibronectin = complex of beta1 integrin (ITGB1), alpha9 Integrin (ITGA9), 2 Fibronectin (FN1)
References, PMID: 8245132, 11839764

Step 56: Complex assembly
Equation: Type XI Collagen [extracellular region] + alpha2/beta1 Integrin [integral to membrane] => alpha2/beta1 Integrin/Type XI Collagen [integral to membrane]
Where:
  Type XI Collagen = complex of COL11A1, COL2A1, COL11A2
  alpha2/beta1 Integrin/Type XI Collagen = complex of beta1 integrin (ITGB1), alpha2 Integrin (ITGA2), COL11A1, COL2A1, COL11A2
References, PMID: 7615681

Step 57: Complex assembly
Equation: TGFI (TGFBI) + alpha3/beta1 Integrin [integral to membrane] => alpha3/beta1 Integrin/TGFI [integral to membrane]
Where:
  alpha3/beta1 Integrin/TGFI = complex of beta1 integrin (ITGB1), TGFI (TGFBI), alpha3 Integrin (ITGA3)
References, PMID: 12074567

Step 58: Complex assembly
Inputs: alpha9/beta1 Integrin
Takes place in: integral to membrane

Step 59: Complex assembly
Equation: alpha1/beta1 Integrin [integral to membrane] + Laminin 2 [basement membrane] => alpha1/beta1 Integrin/Laminin 2 [integral to membrane]
Where:
  alpha1/beta1 Integrin/Laminin 2 = complex of beta1 integrin (ITGB1), alpha1 Integrin (ITGA1), Laminin alpha2 (LAMA2), Laminin gamma1 (LAMC1), Laminin beta1 (LAMB1)
References, PMID: 9361014

Step 60: Complex assembly
Equation: Laminin 10 [basement membrane] + alpha6/beta1 Integrin [integral to membrane] => alpha6/beta1 Integrin/Laminin 10 [integral to membrane]
Where:
  alpha6/beta1 Integrin/Laminin 10 = complex of beta1 integrin (ITGB1), Laminin alpha5 (LAMA5), alpha6 Integrin (ITGA6), Laminin gamma1 (LAMC1), Laminin beta1 (LAMB1)
References, PMID: 14701821, 12802077, 14607975, 16413178, 10671376

Step 61: Complex assembly
Equation: VCAM1 + alpha4/beta1 Integrin => alpha4/beta1 Integrin/VCAM1
Takes place in: integral to membrane
Where:
  alpha4/beta1 Integrin/VCAM1 = complex of beta1 integrin (ITGB1), alpha4 Integrin (ITGA4), VCAM1
References, PMID: 1689216, 16670268, 1377605, 8534485, 7691827, 1370496, 10627468

Step 62: Complex assembly
Equation: CSPG4 + alpha3/beta1 Integrin => alpha3/beta1 Integrin/CSPG4
Takes place in: integral to membrane
Where:
  alpha3/beta1 Integrin/CSPG4 = complex of beta1 integrin (ITGB1), CSPG4, alpha3 Integrin (ITGA3)
References, PMID: 15181153

Step 63: Complex assembly
Equation: Type I Collagen [extracellular region] + alpha1/beta1 Integrin [integral to membrane] => Type I Collagen/alpha1/beta1 Integrin [integral to membrane]
Where:
  Type I Collagen/alpha1/beta1 Integrin = complex of beta1 integrin (ITGB1), 2 COL1A1, alpha1 Integrin (ITGA1), COL1A2
References, PMID: 7516898, 2223092, 9139675, 8387021, 2538453

Step 64: Complex assembly
Equation: alphav/beta1 Integrin [integral to membrane] + Fibronectin [extracellular matrix] => alphav/beta1 Integrin/Fibronectin [integral to membrane]
Where:
  alphav/beta1 Integrin/Fibronectin = complex of beta1 integrin (ITGB1), alphaV Integrin (ITGAV), 2 Fibronectin (FN1)
References, PMID: 2138612, 1705553, 15699160

Step 65: Complex assembly
Equation: Type VI Collagen [extracellular region] + alpha2/beta1 Integrin [integral to membrane] => alpha2/beta1 Integrin/Type VI Collagen [integral to membrane]
Where:
  alpha2/beta1 Integrin/Type VI Collagen = complex of beta1 integrin (ITGB1), COL6A2, COL6A1, alpha2 Integrin (ITGA2), COL6A3-5-6
References, PMID: 10772239, 8387021

Step 66: Complex assembly
Equation: Laminin 1 [basement membrane] + alpha1/beta1 Integrin [integral to membrane] => alpha1/beta1 Integrin/Laminin 1 [integral to membrane]
Where:
  alpha1/beta1 Integrin/Laminin 1 = complex of beta1 integrin (ITGB1), Laminin alpha1 (LAMA1), alpha1 Integrin (ITGA1), Laminin gamma1 (LAMC1), Laminin beta1 (LAMB1)
References, PMID: 2223092, 9139675, 16847051, 1839359

Step 67: Complex assembly
Equation: Laminin 11 [basement membrane] + alpha6/beta1 Integrin [integral to membrane] => alpha6/beta1 Integrin/Laminin 11 [integral to membrane]
Where:
  alpha6/beta1 Integrin/Laminin 11 = complex of beta1 integrin (ITGB1), Laminin alpha5 (LAMA5), alpha6 Integrin (ITGA6), Laminin beta2 (LAMB2), Laminin gamma1 (LAMC1)
References, PMID: 12802077, 14607975, 16413178, 10671376

Step 68: Complex assembly
Equation: Thrombospondin-2 [extracellular region] + alpha4/beta1 Integrin [integral to membrane] => alpha4/beta1 Integrin/Thrombospondin-2 [integral to membrane]
Where:
  Thrombospondin-2 = complex of 3 TSP2 (THBS2)
  alpha4/beta1 Integrin/Thrombospondin-2 = complex of beta1 integrin (ITGB1), 3 TSP2 (THBS2), alpha4 Integrin (ITGA4)
References, PMID: 11980922

Step 69: Complex assembly
Equation: TGM2 + alpha4/beta1 Integrin [integral to membrane] => alpha4/beta1 Integrin/TGM2 [integral to membrane]
Where:
  alpha4/beta1 Integrin/TGM2 = complex of beta1 integrin (ITGB1), TGM2, alpha4 Integrin (ITGA4)
References, PMID: 10816592

Step 70: Complex assembly
Equation: alpha4/beta1 Integrin [integral to membrane] + EWI2 (IGSF8) => alpha4/beta1 Integrin/EWI2 [integral to membrane]
Where:
  alpha4/beta1 Integrin/EWI2 = complex of beta1 integrin (ITGB1), EWI2, alpha4 Integrin (ITGA4)
References, PMID: 15070678

Step 71: Complex assembly
Equation: Laminin 1 [basement membrane] + alpha7X2/beta1 Integrin => alpha7X2/beta1 Integrin/Laminin 1
Where:
  alpha7X2/beta1 Integrin = complex of beta1 integrin (ITGB1), alpha7X2 Integrin (ITGA7)
  alpha7X2/beta1 Integrin/Laminin 1 = complex of beta1 integrin (ITGB1), Laminin alpha1 (LAMA1), alpha7X2 Integrin (ITGA7), Laminin gamma1 (LAMC1), Laminin beta1 (LAMB1)
References, PMID: 11744715

Step 72: Complex assembly
Equation: alpha4/beta1 Integrin [integral to membrane] + CD14 => alpha4/beta1 Integrin/CD14 [integral to membrane]
References, PMID: 17274987

Step 73: Complex assembly
Equation: Thrombospondin-2 [extracellular region] + alpha6/beta1 Integrin [integral to membrane] => alpha6/beta1 Integrin/Thrombospondin-2 [integral to membrane]
Where:
  alpha6/beta1 Integrin/Thrombospondin-2 = complex of beta1 integrin (ITGB1), 3 TSP2 (THBS2), alpha6 Integrin (ITGA6)
References, PMID: 12909644

Step 74: Complex assembly
Equation: Laminin 8 [basement membrane] + alpha3/beta1 Integrin [integral to membrane] => alpha3/beta1 Integrin/Laminin 8 [integral to membrane]
Where:
  alpha3/beta1 Integrin/Laminin 8 = complex of beta1 integrin (ITGB1), Laminin alpha4 (LAMA4), Laminin gamma1 (LAMC1), Laminin beta1 (LAMB1), alpha3 Integrin (ITGA3)
References, PMID: 11278628, 10585296, 12454288

Step 75: Complex assembly
Equation: alpha4/beta1 Integrin [integral to membrane] + Factor XIII {active} => alpha4/beta1 Integrin/Factor XIII [integral to membrane]
Where:
  Factor XIII {active} = complex of 2 Factor XIIIa (F13A1) {active}
  alpha4/beta1 Integrin/Factor XIII = complex of beta1 integrin (ITGB1), 2 Factor XIIIa (F13A1) {active}, alpha4 Integrin (ITGA4)
References, PMID: 10816592

Step 76: Complex assembly
Equation: alpha1/beta1 Integrin [integral to membrane] + Type II Collagen [extracellular region] => alpha1/beta1 Integrin/Type II Collagen [integral to membrane]
Where:
  alpha1/beta1 Integrin/Type II Collagen = complex of beta1 integrin (ITGB1), 3 COL2A1, alpha1 Integrin (ITGA1)
References, PMID: 10772239

Step 77: Complex assembly
Equation: VCAM1 + alpha9/beta1 Integrin => alpha9/beta1 Integrin/VCAM1
Takes place in: integral to membrane
Where:
  alpha9/beta1 Integrin/VCAM1 = complex of beta1 integrin (ITGB1), alpha9 Integrin (ITGA9), VCAM1
References, PMID: 8245132, 10209034

Step 78: Complex assembly
Equation: Tenascin C [extracellular matrix] + alpha7/beta1 Integrin {form 1} => alpha7/beta1 Integrin/Tenascin C
Where:
  alpha7/beta1 Integrin {form 1} = complex of beta1 integrin (ITGB1), alpha7 Integrin (ITGA7)
  alpha7/beta1 Integrin/Tenascin C = complex of beta1 integrin (ITGB1), alpha7 Integrin (ITGA7), 6 Tenascin C (TNC)
References, PMID: 14715956

Step 79: Complex assembly
Equation: alpha5/beta1 Integrin [integral to membrane] + Fibrinogen [extracellular region] => alpha5/beta1 Integrin/Fibrinogen [integral to membrane]
Where:
  Fibrinogen = complex of 2 Fibrinogen beta chain (FGB), 2 Fibrinogen gamma chain (FGG), 2 Fibrinogen alpha chain (FGA)
  alpha5/beta1 Integrin/Fibrinogen = complex of beta1 integrin (ITGB1), alpha5 Integrin (ITGA5), 2 Fibrinogen beta chain (FGB), 2 Fibrinogen gamma chain (FGG), 2 Fibrinogen alpha chain (FGA)
References, PMID: 12799374, 9030612

Step 80: Complex assembly
Equation: Thrombospondin [extracellular region] + alpha3/beta1 Integrin [integral to membrane] => alpha3/beta1 Integrin/Thrombospondin [integral to membrane]
Where:
  alpha3/beta1 Integrin/Thrombospondin = complex of beta1 integrin (ITGB1), 3 TSP1 (THBS1), alpha3 Integrin (ITGA3)
References, PMID: 10982388, 10446179, 11358957, 10667601

Step 81: Complex assembly
Equation: Fibronectin [extracellular matrix] + alpha5/beta1 Integrin [integral to membrane] => Fibronectin/alpha5/beta1 Integrin [integral to membrane]
Where:
  Fibronectin/alpha5/beta1 Integrin = complex of beta1 integrin (ITGB1), alpha5 Integrin (ITGA5), 2 Fibronectin (FN1)
References, PMID: 8566283, 7521847, 3546305, 11893752, 3031508, 12119020, 7592835, 7551560, 15688013, 15699160

Step 82: Complex assembly
Equation: Tenascin C [extracellular matrix] + alpha9/beta1 Integrin [integral to membrane] => alpha9/beta1 Integrin/Tenascin C {form 1} [integral to membrane]
Where:
  alpha9/beta1 Integrin/Tenascin C {form 1} = complex of beta1 integrin (ITGB1), alpha9 Integrin (ITGA9), 6 Tenascin C (TNC)
References, PMID: 7523411, 9565552, 8245132, 8798654

Step 83: Complex assembly
Equation: alpha4/beta1 Integrin [integral to membrane] + Fibronectin [extracellular matrix] => alpha4/beta1 Integrin/Fibronectin {form 2} [integral to membrane]
Where:
  alpha4/beta1 Integrin/Fibronectin {form 2} = complex of beta1 integrin (ITGB1), 2 Fibronectin (FN1), alpha4 Integrin (ITGA4)
References, PMID: 1689216, 3546305, 11839764, 7691827

Step 84: Complex assembly
Equation: Type III Collagen [extracellular region] + alpha2/beta1 Integrin [integral to membrane] => alpha2/beta1 Integrin/Type III Collagen [integral to membrane]
Where:
  Type III Collagen = complex of 3 COL3A1
  alpha2/beta1 Integrin/Type III Collagen = complex of beta1 integrin (ITGB1), alpha2 Integrin (ITGA2), 3 COL3A1
References, PMID: 2715183, 12145303

Step 85: Complex assembly
Equation: Laminin 2 [basement membrane] + alpha7X2/beta1 Integrin => alpha7X2/beta1 Integrin/Laminin 2
Where:
  alpha7X2/beta1 Integrin/Laminin 2 = complex of beta1 integrin (ITGB1), Laminin alpha2 (LAMA2), alpha7X2 Integrin (ITGA7), Laminin gamma1 (LAMC1), Laminin beta1 (LAMB1)
References, PMID: 11744715, 17598176

Step 86: Complex assembly
Equation: SCO-spondin (SSPOP) + alpha1/beta1 Integrin [integral to membrane] => alpha1/beta1 Integrin/SCO-spondin [integral to membrane]
Where:
  alpha1/beta1 Integrin/SCO-spondin = complex of beta1 integrin (ITGB1), SCO-spondin (SSPOP), alpha1 Integrin (ITGA1)
References, PMID: 14564503

Step 87: Complex assembly
Equation: Laminin 4 [basement membrane] + alpha3/beta1 Integrin [integral to membrane] => alpha3/beta1 Integrin/Laminin 4 [integral to membrane]
Where:
  alpha3/beta1 Integrin/Laminin 4 = complex of beta1 integrin (ITGB1), Laminin beta2 (LAMB2), Laminin alpha2 (LAMA2), Laminin gamma1 (LAMC1), alpha3 Integrin (ITGA3)
References, PMID: 9111516

Step 88: Complex assembly
Equation: Laminin 10 [basement membrane] + alpha3/beta1 Integrin [integral to membrane] => alpha3/beta1 Integrin/Laminin 10 [integral to membrane]
Where:
  alpha3/beta1 Integrin/Laminin 10 = complex of beta1 integrin (ITGB1), Laminin alpha5 (LAMA5), Laminin gamma1 (LAMC1), Laminin beta1 (LAMB1), alpha3 Integrin (ITGA3)
References, PMID: 9624186, 14701821, 14607975, 16413178

Step 89: Complex assembly
Equation: alpha4/beta1 Integrin [integral to membrane] + JAM-B (JAM2) => alpha4/beta1 Integrin/JAM-B [integral to membrane]
Where:
  alpha4/beta1 Integrin/JAM-B = complex of beta1 integrin (ITGB1), JAM-B (JAM2), alpha4 Integrin (ITGA4)
References, PMID: 19740376

Step 90: Complex assembly
Equation: Laminin 1 [basement membrane] + alpha2/beta1 Integrin [integral to membrane] => alpha2/beta1 Integrin/Laminin 1 [integral to membrane]
Where:
  alpha2/beta1 Integrin/Laminin 1 = complex of beta1 integrin (ITGB1), alpha2 Integrin (ITGA2), Laminin alpha1 (LAMA1), Laminin gamma1 (LAMC1), Laminin beta1 (LAMB1)
References, PMID: 9139675, 7521847

Step 91: Complex assembly
Equation: COL18A1 [extracellular region] + alpha5/beta1 Integrin [integral to membrane] => alpha5/beta1 Integrin/COL18A1 [integral to membrane]
Where:
  alpha5/beta1 Integrin/COL18A1 = complex of beta1 integrin (ITGB1), alpha5 Integrin (ITGA5), COL18A1
References, PMID: 12682293

Step 92: Complex assembly
Equation: alpha9/beta1 Integrin [integral to membrane] + Factor XIII {active} => alpha9/beta1 Integrin/Factor XIII [integral to membrane]
Where:
  alpha9/beta1 Integrin/Factor XIII = complex of beta1 integrin (ITGB1), 2 Factor XIIIa (F13A1) {active}, alpha9 Integrin (ITGA9)
References, PMID: 10816592, 8245132

Step 93: Complex assembly
Equation: Laminin 6 [basement membrane] + alpha3/beta1 Integrin [integral to membrane] => alpha3/beta1 Integrin/Laminin 6 [integral to membrane]
Where:
  alpha3/beta1 Integrin/Laminin 6 = complex of beta1 integrin (ITGB1), Laminin alpha3 (LAMA3), Laminin gamma1 (LAMC1), Laminin beta1 (LAMB1), alpha3 Integrin (ITGA3)
References, PMID: 12379663

Participating genes (70): CD14, CD81, COL11A1, COL11A2, COL18A1, COL1A1, COL1A2, COL2A1, COL3A1, COL4A1, COL4A2, COL4A3, COL4A4, COL4A5, COL4A6, COL5A1, COL5A2, COL6A1, COL6A2, COL6A3, COL6A5, COL6A6, COL7A1, CSPG4, F13A1, FBN1, FGA, FGB, FGG, FN1, IGSF8, ITGA1, ITGA10, ITGA11, ITGA2, ITGA3, ITGA4, ITGA5, ITGA6, ITGA7, ITGA8, ITGA9, ITGAV, ITGB1, JAM2, LAMA1, LAMA2, LAMA3, LAMA4, LAMA5, LAMB1, LAMB2, LAMB3, LAMC1, LAMC2, MDK, NID1, NPNT, PLAU, PLAUR, SPP1, SSPOP, TGFBI, TGM2, THBS1, THBS2, TNC, VCAM1, VEGFA, VTN

Pathway: Beta1 integrin cell surface interactions
NCI-Nature Pathway Interaction Database integrin1_pathway